MNXR101916: Sodium/ammonium proton antiporter

Reaction: Na(+) [side 1] + NH4(+) [side 2] = Na(+) [side 2] + NH4(+) [side 1]
Mass and charge balanced. Transport between compartments.
Compounds:
- Na(+) (MNXM27; chebi:29101), Na, charge 1, SMILES [Na+]
- NH4(+) (MNXM729302; chebi:28938), H4N, charge 1, SMILES [H][N+]([H])([H])[H]

The same reaction in each source database:
- BiGG NAt5 (Sodium/ammonium proton antiporter): Ammonium [cytosol] + Sodium [extracellular] = Sodium [cytosol] + Ammonium [extracellular]
- Rhea 76431: Na(+)(out) + NH4(+)(in) = Na(+)(in) + NH4(+)(out)
- VMH NAt5: Sodium [cytosol] + Ammonium [extracellular] => Ammonium [cytosol] + Sodium [extracellular]
